A compound

Properties:
Formula: C16H12O6
Exact mass: 300.0634
Mol weight: 300.26

Reactions:
2',7-Dihydroxy-4',5'-methylenedioxyisoflavone + NADPH + H+ <=> this compound + NADP+ (R07751, EC 1.3.1.45)
this compound + NADPH + H+ <=> (-)-Maackiain + NADP+ + H2O (R07752)

Pathways:
Isoflavonoid biosynthesis (map00943)

Classification:
Lipids > PK  Polyketides > PK12 Flavonoids > PK1205 Isoflavonoids
Phytochemical compounds > Flavonoids > Isoflavonoids > Isoflavanones

The compound described above: (-)-Sophorol
KEGG compound C16228

Cross-references:
PubChem: 47205536
LIPIDMAPS: LMPK12050461
KNApSAcK: C00000650
NIKKAJI: J2.297.370C
